Reaction: NADH (MNXM10) + 19-keto-cis-39-C59oyl-ACP (MNXM9727) = cis-39-C59oyl-ACP (MNXM11005) + NAD(+) (MNXM8)
Not balanced or not checked.

The same reaction in each source database:
- ModelSEED: NAD + cis-39-C59oyl-ACP = NADH + H+ + 19-keto-cis-39-C59oyl-ACP

Names: Keto-ylation-2-for-keto-meroacid-1; KET4KMER1

Source identifiers: ModelSEED rxn13486
MetaNetX MNXR137528
